Phosphoribosylformylglycinamidine cyclo-ligase (gene PURM, UniProt Q1JE80, HMDBP13462); also called AIR synthase, AIRS, Phosphoribosyl-aminoimidazole synthetase

Organism: Streptococcus pyogenes MGAS2096
EC: 6.3.3.1
Domains: AIRS (PF00586), AIRS_C (PF02769)

Associated metabolites:
Acetamidine

Pathways:
Biosynthesis of secondary metabolites (map01110); IMP biosynthesis via de novo pathway; Purine metabolism (map00230)

Gene Ontology:
Biological process: 'de novo' IMP biosynthetic process
Cellular component: cytoplasm
Molecular function: ATP binding; phosphoribosylformylglycinamidine cyclo-ligase activity

References:
PMID 16636287